Reaction: a 5'-end 5'-phospho-2'-deoxyribonucleoside-DNA (MNXM1090612) + ADP (MNXM40333) = a 5'-end dephospho-2'-deoxyribonucleoside-DNA (MNXM1090616) + ATP (MNXM3)
Not balanced or not checked.

The same reaction in each source database:
- Rhea: a 5'-end dephospho-2'-deoxyribonucleoside-DNA + ATP = a 5'-end 5'-phospho-2'-deoxyribonucleoside-DNA + ADP + H(+)

Names: polynucleotide 5'-hydroxyl-kinase
EC numbers: 2.7.1.78 (polynucleotide 5'-hydroxyl-kinase)
Source identifiers: Rhea 15669
MetaNetX MNXR165753
